A KEGG ortholog group

Pathways
- Type I polyketide structures (map01052)

Functional classification
- KEGG Orthology (KO) > Brite Hierarchies > Protein families: metabolism > Polyketide biosynthesis proteins
- Polyketide biosynthesis proteins > Polyketide synthase (PKS) > PKS-NRPS hybrid > Bacterial type (modular) > Epothilone synthetase

The ortholog described above: epothilone polyketide synthase F
KEGG ortholog K16399
Symbol: epoF

References
- Julien B et al. Isolation and characterization of the epothilone biosynthetic gene cluster from Sorangium cellulosum. Gene 249:153-60 (2000) doi:10.1016/S0378-1119(00)00149-9
